Asn-tRNA(Asn) (cpd12313) in ModelSEED biochemistry

formula C19H29N2O18P2R3, charge -2, mass 366.0

Synonyms: Asparaginyl-tRNA(Asn); L-Asparaginyl-tRNA(Asn); L-asparaginyl-tRNA(Asn)

KEGG C03402; BiGG asntrna

Formed in:
- ATP + L-Asparagine + tRNA(Asn) <=> PPi + AMP + H+ + Asn-tRNA(Asn) (rxn06434, EC 6.1.1.22)
- ATP + L-Asparagine + tRNA <=> PPi + AMP + H+ + Asn-tRNA(Asn) (rxn12891)
- ATP [inside] + L-Asparagine [outside] + tRNA [inside] <=> PPi [inside] + AMP [inside] + H+ [inside] + Asn-tRNA(Asn) [inside] (rxn13173)
- NH3 + 4-phosphooxy-L-aspartyl-tRNA(Asn) <=> Phosphate + H+ + Asn-tRNA(Asn) (rxn54375)
Consumed in:
- ADP + Phosphate + L-Glutamate + Asn-tRNA(Asn) <=> ATP + L-Glutamine + Asp-tRNA(Asn) (rxn06619, EC 6.3.5.6)
- ADP + Phosphate + L-Glutamate + 2 H+ + Asn-tRNA(Asn) <=> H2O + ATP + L-Glutamine + Asp-tRNA(Asn) (rxn11595, EC 6.3.5.6)
- 4.2 ATP + 0.05 L-Lysyl-tRNA + 0.13 L-Alanyl-tRNA + 0.07 L-Leucyl-tRNA + 0.03 L-Arginyl-tRNA + 0.04 Gln-tRNA(Gln) + 0.2 Glycyl-tRNA(Gly) + 0.02 L-Methionyl-tRNA + 0.04 L-Seryl-tRNA(Ser) + 0.08 L-Valyl-tRNA(Val) + 0.04 L-Prolyl-tRNA(Pro) + 0.02 L-Tyrosyl-tRNA(Tyr) + 0.04 L-Aspartyl-tRNA(Asp) + 0.04 L-Glutamyl-tRNA-Glu + 0.01 L-Histidyl-tRNA(His) + 0.05 L-Threonyl-tRNA(Thr) + 0.02 L-Cysteinyl-tRNA(Cys) + 0.05 L-Isoleucyl-tRNA(Ile) + 0.04 Asn-tRNA(Asn) + 0.02 L-Phenylalanyl-tRNA(Phe) + 0.01 L-Tryptophanyl-tRNA(Trp) <=> 4.2 ADP + 4.2 Phosphate + 0.0988 Protein + 0.02 tRNA(Tyr) + 0.13 tRNA(Ala) + 0.03 tRNA(Arg) + 0.04 tRNA(Asn) + 0.04 tRNA(Asp) + 0.02 tRNA(Cys) + 0.04 tRNA(Gln) + 0.04 tRNA-Glu + 0.2 tRNA(Gly) + 0.01 tRNA(His) + 0.05 tRNA(Ile) + 0.07 tRNA(Leu) + 0.05 tRNA(Lys) + 0.02 tRNA(Met) + 0.02 tRNA(Phe) + 0.04 tRNA(Pro) + 0.04 tRNA(Ser) + 0.05 tRNA(Thr) + 0.01 tRNA(Trp) + 0.08 tRNA(Val) (rxn12192)
- 19974 H2O + 19944 GTP + 1083 L-Alanyl-tRNA + 777 L-Leucyl-tRNA + 449 L-Arginyl-tRNA + 524 Gln-tRNA(Gln) + 934 Glycyl-tRNA(Gly) + 257 L-Methionyl-tRNA + 598 L-Seryl-tRNA(Ser) + 596 L-Valyl-tRNA(Val) + 436 L-Prolyl-tRNA(Pro) + 253 L-Tyrosyl-tRNA(Tyr) + 660 L-Aspartyl-tRNA(Asp) + 612 L-Glutamyl-tRNA-Glu + 177 L-Histidyl-tRNA(His) + 566 L-Threonyl-tRNA(Thr) + 107 L-Cysteinyl-tRNA(Cys) + 506 L-Isoleucyl-tRNA(Ile) + 507 Asn-tRNA(Asn) + 330 L-Phenylalanyl-tRNA(Phe) + 125 L-Tryptophanyl-tRNA(Trp) + 505 L-Lysine-tRNA (Lys) <=> 19944 Phosphate + 19944 GDP + 28346 H+ + 253 tRNA(Tyr) + 1083 tRNA(Ala) + 449 tRNA(Arg) + 507 tRNA(Asn) + 660 tRNA(Asp) + 107 tRNA(Cys) + 524 tRNA(Gln) + 612 tRNA-Glu + 934 tRNA(Gly) + 177 tRNA(His) + 506 tRNA(Ile) + 777 tRNA(Leu) + 505 tRNA(Lys) + 257 tRNA(Met) + 330 tRNA(Phe) + 436 tRNA(Pro) + 598 tRNA(Ser) + 566 tRNA(Thr) + 125 tRNA(Trp) + 596 tRNA(Val) + protein for shewanella MR-1 (aerobic growth) (rxn13742)
- Asn-tRNA(Asn) <=> tRNA(Asn) + L-Asparagine_biomass (rxn31132)
- Asn-tRNA(Asn) <=> tRNA(Asn) + C00152_biomass (rxn31625)